splA regulon
Bacillus subtilis 168, SubtiWiki

transcriptional regulator

Regulator gene: TRAP-like transcriptional negative regulator of spore photoproduct lyase
Function: regulation of the splA-splB operon
Locus: BSU_13920

Repressed targets (2):
Operon splA-splB
  - splA (BSU_13920), transcriptional regulator: negative autoregulation
  - splB (BSU_13930), spore photoproduct lyase: negative autoregulation
